Reaction: 1,2-Diacyl-sn-glycerol(16:1(9Z)/16:0) (MNXM1091520) + Phosphatidylcholine(18:0/18:2(9Z,12Z)) (MNXM1093752) = 1-18:0-2-lysophosphatidylcholine (MNXM1091651) + Triacylglycerol (16:1(9Z)/16:0/18:2(9Z,12Z)) (MNXM1094192)
Not balanced or not checked.
Compounds:
- 1,2-Diacyl-sn-glycerol(16:1(9Z)/16:0) (MNXM1091520; biggM:12dgr1619Z160)
- Phosphatidylcholine(18:0/18:2(9Z,12Z)) (MNXM1093752; biggM:pc180182n6)
- 1-18:0-2-lysophosphatidylcholine (MNXM1091651; biggM:1agpc180)
- Triacylglycerol (16:1(9Z)/16:0/18:2(9Z,12Z)) (MNXM1094192; biggM:tag1619Z160182n6)

The same reaction in each source database:
- BiGG: 1-18:0-2-lysophosphatidylcholine + Triacylglycerol (16:1(9Z)/16:0/18:2(9Z,12Z)) = 1,2-Diacyl-sn-glycerol(16:1(9Z)/16:0) + Phosphatidylcholine(18:0/18:2(9Z,12Z))

Names: Phospholipid: diacylglycerol acyltransferase (16:1(9Z)/16:0/18:2(9Z,12Z))

Source identifiers: BiGG PLDAGAT_HDE_PALM_LNA_PC_4_c
MetaNetX MNXR161487
